Transport, outer membrane in Cereibacter sphaeroides
Subsystem of Imam2011_RhodobacterSphaeroides_MetabolicNetwork (BioModels MODEL1106220000), a genome-scale metabolic model of Cereibacter sphaeroides. It holds 151 reactions and 1 gene.

- L-Arginine [extracellular] ⇌ L-Arginine [periplasm]. arginine transport via diffusion, encoded by RSP_0842.
- L-Histidine [extracellular] ⇌ L-Histidine [periplasm]. histidine transport via diffusion, encoded by RSP_0842.
- L-Lysine [extracellular] ⇌ L-Lysine [periplasm]. lysine transport via diffusion, encoded by RSP_0842.
- L-Cysteine [extracellular] ⇌ L-Cysteine [periplasm]. cysteine transport via diffusion, encoded by RSP_0842.
- L-Glutamine [extracellular] ⇌ L-Glutamine [periplasm]. glutamine transport via diffusion, encoded by RSP_0842.
- L-Leucine [extracellular] ⇌ L-Leucine [periplasm]. L-leucine transport via diffusion, encoded by RSP_0842.
- L-Isoleucine [extracellular] ⇌ L-Isoleucine [periplasm]. L-isoleucine transport via diffusion, encoded by RSP_0842.
- L-Valine [extracellular] ⇌ L-Valine [periplasm]. L-valine transport via diffusion, encoded by RSP_0842.
- L-Methionine [extracellular] ⇌ L-Methionine [periplasm]. L-methionine transport via diffusion, encoded by RSP_0842.
- D-Alanyl-D-alanine [extracellular] ⇌ D-Alanyl-D-alanine [periplasm]. D-Alanyl-D-alanine transport via diffusion, encoded by RSP_0842.
- L-alanine-D-glutamate-meso-2,6-diaminoheptanedioate-D-alanine [extracellular] ⇌ L-alanine-D-glutamate-meso-2,6-diaminoheptanedioate-D-alanine [periplasm]. oligopeptide (tetrapeptide) transport via diffusion, encoded by RSP_0842.
- Glutathione [extracellular] ⇌ Glutathione [periplasm]. glutathione transport via diffusion, encoded by RSP_0842.
- Glutathionedisulfide [extracellular] ⇌ Glutathionedisulfide [periplasm]. Glutathione disulfide transport via diffusion, encoded by RSP_0842.
- Cobamidecoenzyme [extracellular] ⇌ Cobamidecoenzyme [periplasm]. cobalamin transport via diffusion, encoded by RSP_0842.
- Cu2+ [extracellular] ⇌ Cu2+ [periplasm]. Cu2+ transport via diffusion, encoded by RSP_0842.
- Zinc [extracellular] ⇌ Zinc [periplasm]. zinc transport via diffusion, encoded by RSP_0842.
- Mn2 [extracellular] ⇌ Mn2 [periplasm]. Mn+2 transport via diffusion, encoded by RSP_0842.
- Fe2 [extracellular] ⇌ Fe2 [periplasm]. Fe+2 transport via diffusion, encoded by RSP_0842.
- Co2 [extracellular] ⇌ Co2 [periplasm]. Co2+ transport via diffusion, encoded by RSP_0842.
- Heme [extracellular] ⇌ Heme [periplasm]. heme transport via diffusion, encoded by RSP_0842.
- Thiosulfate [extracellular] ⇌ thiosulfate [periplasm]. thiosulfate transport via diffusion, encoded by RSP_0842.
- sulfate [extracellular] ⇌ sulfate [periplasm]. sulfate transport via diffusion, encoded by RSP_0842.
- Molybdate [extracellular] ⇌ Molybdate [periplasm]. molybdate transport via diffusion, encoded by RSP_0842.
- thiamine [extracellular] ⇌ thiamine [periplasm]. thiamine transport via diffusion, encoded by RSP_0842.
- putrescine [extracellular] ⇌ putrescine [periplasm]. putrescine transport via diffusion, encoded by RSP_0842.
- spermidine [extracellular] ⇌ spermidine [periplasm]. spermidine transport via diffusion, encoded by RSP_0842.
- Fe3 [extracellular] ⇌ Fe3 [periplasm]. Fe3+ transport via diffusion, encoded by RSP_0842.
- betaine [extracellular] ⇌ betaine [periplasm]. glycine betaine transport via diffusion, encoded by RSP_0842.
- L-proline [extracellular] ⇌ L-proline [periplasm]. proline transport via diffusion, encoded by RSP_0842.
- choline [extracellular] ⇌ choline [periplasm]. choline transport via diffusion, encoded by RSP_0842.
- Maltose [extracellular] ⇌ Maltose [periplasm]. Maltose transport via diffusion, encoded by RSP_0842.
- glycerol-3-phosphate [extracellular] ⇌ glycerol-3-phosphate [periplasm]. glycerol-3-phosphate transport via diffusion, encoded by RSP_0842.
- D-Sorbitol [extracellular] ⇌ D-Sorbitol [periplasm]. sorbitol transport via diffusion, encoded by RSP_0842.
- Mannitol [extracellular] ⇌ Mannitol [periplasm]. Mannitol transport via diffusion, encoded by RSP_0842.
- Sucrose [extracellular] ⇌ Sucrose [periplasm]. sucrose transport via diffusion, encoded by RSP_0842.
- alpha,alpha-Trehalose [extracellular] ⇌ alpha,alpha-Trehalose [periplasm]. trehalose transport via diffusion, encoded by RSP_0842.
- Glycerol [extracellular] ⇌ Glycerol [periplasm]. glycerol transport via diffusion, encoded by RSP_0842.
- D-Ribose [extracellular] ⇌ D-Ribose [periplasm]. D-ribose transport via diffusion, encoded by RSP_0842.
- D-Xylose [extracellular] ⇌ D-Xylose [periplasm]. D-xylose transport via diffusion, encoded by RSP_0842.
- D-Fructose [extracellular] ⇌ D-Fructose [periplasm]. D-fructose transport via diffusion, encoded by RSP_0842.
- Orthophosphate [extracellular] ⇌ Orthophosphate [periplasm]. phosphate transport via diffusion, encoded by RSP_0842.
- L-Glutamate [extracellular] ⇌ L-Glutamate [periplasm]. L-glutamate transport via diffusion, encoded by RSP_0842.
- L-Aspartate [extracellular] ⇌ L-Aspartate [periplasm]. L-aspartate transport via diffusion, encoded by RSP_0842.
- L-Asparagine [extracellular] ⇌ L-Asparagine [periplasm]. L-asparagine transport via diffusion, encoded by RSP_0842.
- H2O [extracellular] ⇌ H2O [periplasm]. H2O transport via diffusion, encoded by RSP_0842.
- NH3 [extracellular] ⇌ NH3 [periplasm]. Ammonia transport via diffusion, encoded by RSP_0842.
- Sodium [extracellular] ⇌ Sodium [periplasm]. Sodium transport via diffusion, encoded by RSP_0842.
- Calcium [extracellular] ⇌ Calcium [periplasm]. Calcium transport via diffusion, encoded by RSP_0842.
- CO2 [extracellular] ⇌ CO2 [periplasm]. CO2 transport via diffusion, encoded by RSP_0842.
- Oxygen [extracellular] ⇌ Oxygen [periplasm]. O2 transport via diffusion, encoded by RSP_0842.
- Succinate [extracellular] ⇌ Succinate [periplasm]. Succinate transport via diffusion, encoded by RSP_0842.
- (S)-Malate [extracellular] ⇌ (S)-Malate [periplasm]. Malate transport via diffusion, encoded by RSP_0842.
- Fumarate [extracellular] ⇌ Fumarate [periplasm]. Fumarate transport via diffusion, encoded by RSP_0842.
- Pyruvate [extracellular] ⇌ Pyruvate [periplasm]. Pyruvate transport via diffusion, encoded by RSP_0842.
- 2-Oxobutanoate [extracellular] ⇌ 2-Oxobutanoate [periplasm]. 2-Oxobutanoate transport via diffusion, encoded by RSP_0842.
- 2-Oxopentanoicacid [extracellular] ⇌ 2-Oxopentanoicacid [periplasm]. 2-Oxopentanoic acid transport via diffusion, encoded by RSP_0842.
- 3'-AMP [extracellular] ⇌ 3'-AMP [periplasm]. 3'-AMP transport via diffusion, encoded by RSP_0842.
- 3'-UMP [extracellular] ⇌ 3'-UMP [periplasm]. 3'-UMP transport via diffusion, encoded by RSP_0842.
- 3'-GMP [extracellular] ⇌ 3'-GMP [periplasm]. 3'-GMP transport via diffusion, encoded by RSP_0842.
- 3'-CMP [extracellular] ⇌ 3'-CMP [periplasm]. 3'-CMP transport via diffusion, encoded by RSP_0842.
- D-Alanine [extracellular] ⇌ D-Alanine [periplasm]. D-Alanine transport via diffusion, encoded by RSP_0842.
- L-Alanine [extracellular] ⇌ L-Alanine [periplasm]. L-Alanine transport via diffusion, encoded by RSP_0842.
- Glycine [extracellular] ⇌ Glycine [periplasm]. L-Glycine transport via diffusion, encoded by RSP_0842.
- Citrate [extracellular] ⇌ Citrate [periplasm]. Citrate transport via diffusion, encoded by RSP_0842.
- D-Mannose [extracellular] ⇌ D-Mannose [periplasm]. Mannose transport via diffusion, encoded by RSP_0842.
- Nickel [extracellular] ⇌ Nickel [periplasm]. Nickel transport via diffusion, encoded by RSP_0842.
- D-Glucose [extracellular] ⇌ D-Glucose [periplasm]. Glucose transport via diffusion, encoded by RSP_0842.
- Acetate [extracellular] ⇌ Acetate [periplasm]. Acetate transport via diffusion, encoded by RSP_0842.
- L-Phenylalanine [extracellular] ⇌ L-Phenylalanine [periplasm]. L-phenylalanine transport via diffusion, encoded by RSP_0842.
- L-Tryptophan [extracellular] ⇌ L-Tryptophan [periplasm]. L-Tryptophan transport via diffusion, encoded by RSP_0842.
- L-Serine [extracellular] ⇌ L-Serine [periplasm]. L-Serine transport via diffusion, encoded by RSP_0842.
- L-Threonine [extracellular] ⇌ L-Threonine [periplasm]. L-Threonine transport via diffusion, encoded by RSP_0842.
- Glyoxylate [extracellular] ⇌ Glyoxylate [periplasm]. Glyoxylate transport via diffusion, encoded by RSP_0842.
- Formate [extracellular] ⇌ Formate [periplasm]. Formate transport via diffusion, encoded by RSP_0842.
- Formaldehyde [extracellular] ⇌ Formaldehyde [periplasm]. Formaldehyde transport via diffusion, encoded by RSP_0842.
- L-Ornithine [extracellular] ⇌ L-Ornithine [periplasm]. L-Ornithine transport via diffusion, encoded by RSP_0842.
- Urea [extracellular] ⇌ Urea [periplasm]. Urea transport via diffusion, encoded by RSP_0842.
- beta-Alanine [extracellular] ⇌ beta-Alanine [periplasm]. Beta-Alanine transport via diffusion, encoded by RSP_0842.
- Uracil [extracellular] ⇌ Uracil [periplasm]. Uracil transport via diffusion, encoded by RSP_0842.
- Cytosine [extracellular] ⇌ Cytosine [periplasm]. Cytosine transport via diffusion, encoded by RSP_0842.
- Benzoate [extracellular] ⇌ Benzoate [periplasm]. Benzoate transport via diffusion, encoded by RSP_0842.
- (R)-Lactate [extracellular] ⇌ (R)-Lactate [periplasm]. (R)-Lactate transport via diffusion, encoded by RSP_0842.
- (S)-Lactate [extracellular] ⇌ (S)-Lactate [periplasm]. (S)-Lactate transport via diffusion, encoded by RSP_0842.
- (R)-Malate [extracellular] ⇌ (R)-Malate [periplasm]. (R)-Malate transport via diffusion, encoded by RSP_0842.
- Magnesium [extracellular] ⇌ Magnesium [periplasm]. Magnesium transport via diffusion, encoded by RSP_0842.
- D-Gluconicacid [extracellular] ⇌ D-Gluconicacid [periplasm]. Gluconate transport via diffusion, encoded by RSP_0842.
- D-Glucuronate [extracellular] ⇌ D-Glucuronate [periplasm]. D-Glucuronate transport via diffusion, encoded by RSP_0842.
- Potassium [extracellular] ⇌ Potassium [periplasm]. Potassium transport via diffusion, encoded by RSP_0842.
- Adenine [extracellular] ⇌ Adenine [periplasm]. Adenine transport via diffusion, encoded by RSP_0842.
- Thymine [extracellular] ⇌ Thymine [periplasm]. Thymine transport via diffusion, encoded by RSP_0842.
- Guanine [extracellular] ⇌ Guanine [periplasm]. Guanine transport via diffusion, encoded by RSP_0842.
- Riboflavin [extracellular] ⇌ Riboflavin [periplasm]. Riboflavin transport via diffusion, encoded by RSP_0842.
- Hypoxanthine [extracellular] ⇌ Hypoxanthine [periplasm]. Hypoxanthine transport via diffusion, encoded by RSP_0842.
- Xanthine [extracellular] ⇌ Xanthine [periplasm]. Xanthine transport via diffusion, encoded by RSP_0842.
- 5,6-Dihydrouracil [extracellular] ⇌ 5,6-Dihydrouracil [periplasm]. 5,6-Dihydrouracil transport via diffusion, encoded by RSP_0842.
- Cobinamide [extracellular] ⇌ Cobinamide [periplasm]. Cobinamide transport via diffusion, encoded by RSP_0842.
- Taurine [extracellular] ⇌ Taurine [periplasm]. Taurine transport via diffusion, encoded by RSP_0842.
- D-Glycerate [extracellular] ⇌ D-Glycerate [periplasm]. D-Glycerate transport via diffusion, encoded by RSP_0842.
- Ethanol [extracellular] ⇌ Ethanol [periplasm]. Ethanol transport via diffusion, encoded by RSP_0842.
- Hydrogen [extracellular] ⇌ Hydrogen [periplasm]. Hydrogen transport via diffusion, encoded by RSP_0842.
- D-Phenylalanine [extracellular] ⇌ D-Phenylalanine [periplasm]. D-phenylalanine transport via diffusion, encoded by RSP_0842.
- Nitrite [extracellular] ⇌ Nitrite [periplasm]. Nitrite transport via diffusion, encoded by RSP_0842.
- Nitrate [extracellular] ⇌ Nitrate [periplasm]. Nitrate  transport via diffusion, encoded by RSP_0842.
- Nitrogen [extracellular] ⇌ Nitrogen [periplasm]. Nitrogen transport via diffusion, encoded by RSP_0842.
- Propanoate [extracellular] ⇌ Propanoate [periplasm]. Propanoate  transport via diffusion, encoded by RSP_0842.
- D-Arabitol [extracellular] ⇌ D-Arabitol [periplasm]. D-Arabitol transport via diffusion, encoded by RSP_0842.
- L-Cysteate [extracellular] ⇌ L-Cysteate [periplasm]. L-Cysteate transport via diffusion, encoded by RSP_0842.
- D-Aspartate [extracellular] ⇌ D-Aspartate [periplasm]. D-Aspartate transport via diffusion, encoded by RSP_0842.
- 2',3'-CyclicAMP [extracellular] ⇌ 2',3'-CyclicAMP [periplasm]. 2',3'-Cyclic AMP  transport via diffusion, encoded by RSP_0842.
- 2',3'-CyclicCMP [extracellular] ⇌ 2',3'-CyclicCMP [periplasm]. 2',3'-Cyclic CMP  transport via diffusion, encoded by RSP_0842.
- 2',3'-CyclicUMP [extracellular] ⇌ 2',3'-CyclicUMP [periplasm]. 2',3'-Cyclic UMP  transport via diffusion, encoded by RSP_0842.
- 2',3'-CyclicGMP [extracellular] ⇌ 2',3'-CyclicGMP [periplasm]. 2',3'-Cyclic GMP  transport via diffusion, encoded by RSP_0842.
- D-Arabinose [extracellular] ⇌ D-Arabinose [periplasm]. D-Arabinose transport via diffusion, encoded by RSP_0842.
- Xylitol [extracellular] ⇌ Xylitol [periplasm]. Xylitol transport via diffusion, encoded by RSP_0842.
- Cholinephosphate [extracellular] ⇌ Cholinephosphate [periplasm]. Choline phosphate transport via diffusion, encoded by RSP_0842.
- Ribitol [extracellular] ⇌ Ribitol [periplasm]. Ribitol transport via diffusion, encoded by RSP_0842.
- Glycolate [extracellular] ⇌ Glycolate [periplasm]. Glycolate  transport via diffusion, encoded by RSP_0842.
- 2-Oxoglutarate [extracellular] ⇌ 2-Oxoglutarate [periplasm]. 2-Oxoglutarate  transport via diffusion, encoded by RSP_0842.
- 4-Hydroxy-2-oxoglutarate [extracellular] ⇌ 4-Hydroxy-2-oxoglutarate [periplasm]. 4-Hydroxy-2-oxoglutarate  transport via diffusion, encoded by RSP_0842.
- D-Altronate [extracellular] ⇌ D-Altronate [periplasm]. D-Altronate  transport via diffusion, encoded by RSP_0842.
- Deoxyribose [extracellular] ⇌ Deoxyribose [periplasm]. Deoxyribose  transport via diffusion, encoded by RSP_0842.
- Cys-Gly [extracellular] ⇌ Cys-Gly [periplasm]. Cys-Gly transport via diffusion, encoded by RSP_0842.
- Hippurate [extracellular] ⇌ Hippurate [periplasm]. Hippurate  transport via diffusion, encoded by RSP_0842.
- Chitobiose [extracellular] ⇌ Chitobiose [periplasm]. Chitobiose  transport via diffusion, encoded by RSP_0842.
- D-1-Aminopropan-2-olO-phosphate [extracellular] ⇌ D-1-Aminopropan-2-olO-phosphate [periplasm]. D-1-Aminopropan-2-ol O-phosphate  transport via diffusion, encoded by RSP_0842.
- Acetamide [extracellular] ⇌ Acetamide [periplasm]. Acetamide  transport via diffusion, encoded by RSP_0842.
- (R)-2-Methylmalate [extracellular] ⇌ (R)-2-Methylmalate [periplasm]. (R)-2-Methylmalate  transport via diffusion, encoded by RSP_0842.
- 3-Phospho-D-glycerate [extracellular] ⇌ 3-Phospho-D-glycerate [periplasm]. 3-Phospho-D-glycerate  transport via diffusion, encoded by RSP_0842.
- Hydrogensulfide [extracellular] ⇌ Hydrogensulfide [periplasm]. Hydrogen sulfide transport via diffusion, encoded by RSP_0842.
- Biotin [extracellular] ⇌ Biotin [periplasm]. Biotin transport via diffusion, encoded by RSP_0842.
- Nicotinate [extracellular] ⇌ Nicotinate [periplasm]. Nicotinate transport via diffusion, encoded by RSP_0842.
- Photon [extracellular] → Photon [cytosol]. Photon transport, no gene assigned.
- Dimethylsulfoxide [extracellular] ⇌ Dimethylsulfoxide [periplasm]. Dimethyl sulfoxide transport via diffusion, encoded by RSP_0842.
- Dimethylsulfide [extracellular] ⇌ Dimethylsulfide [periplasm]. Dimethyl sulfide transport via diffusion, encoded by RSP_0842.
- Methanol [extracellular] ⇌ Methanol [periplasm]. Methanol  transport via diffusion, encoded by RSP_0842.
- 5'-Methylthioadenosine [extracellular] ⇌ 5'-Methylthioadenosine [periplasm]. 5'-Methylthioadenosine  transport via diffusion, encoded by RSP_0842.
- Glycolaldehyde [extracellular] ⇌ Glycolaldehyde [periplasm]. Glycolaldehyde  transport via diffusion, encoded by RSP_0842.
- Methanethiol [extracellular] ⇌ Methanethiol [periplasm]. Methanethiol  transport via diffusion, encoded by RSP_0842.
- meso-Tartaricacid [extracellular] ⇌ meso-Tartaricacid [periplasm]. meso-Tartaric acid  transport via diffusion, encoded by RSP_0842.
- 4-Coumarate [extracellular] ⇌ 4-Coumarate [periplasm]. 4-Coumarate  transport via diffusion, encoded by RSP_0842.
- Selenide [extracellular] ⇌ Selenide [periplasm]. Selenide  transport via diffusion, encoded by RSP_0842.
- 5-Methylcytosine [extracellular] ⇌ 5-Methylcytosine [periplasm]. 5-Methylcytosine  transport via diffusion, encoded by RSP_0842.
- Aminoacetaldehyde [extracellular] ⇌ Aminoacetaldehyde [periplasm]. Aminoacetaldehyde  transport via diffusion, encoded by RSP_0842.
- Ethanolamine [extracellular] ⇌ Ethanolamine [periplasm]. Ethanolamine  transport via diffusion, encoded by RSP_0842.
- Dethiobiotin [extracellular] ⇌ Dethiobiotin [periplasm]. Dethiobiotin transport via diffusion, encoded by RSP_0842.
- 5'-Deoxyadenosine [extracellular] ⇌ 5'-Deoxyadenosine [periplasm]. 5'-Deoxyadenosine  transport via diffusion, encoded by RSP_0842.
- 3-Sulfopyruvate [extracellular] ⇌ 3-Sulfopyruvate [periplasm]. 3-Sulfopyruvate  transport via diffusion, encoded by RSP_0842.
- 4-Aminobutyraldehyde [extracellular] ⇌ 4-Aminobutyraldehyde [periplasm]. 4-Aminobutyraldehyde  transport via diffusion, encoded by RSP_0842.
- D-Proline [extracellular] ⇌ D-Proline [periplasm]. D-Proline transport via diffusion, encoded by RSP_0842.
- H [extracellular] ⇌ H [periplasm]. H+ transport via diffusion, encoded by RSP_0842.
- Sulfite [extracellular] ⇌ Sulfite [periplasm]. Sulfite  transport via diffusion, encoded by RSP_0842.